RIOK2 (Homo sapiens): relations recorded in Comparative Toxicogenomics Database
Gene-to-gene relations here were derived automatically, often by joining two papers through a shared chemical. They need not mean that one gene acts on the other.

RIOK2 has its expression controlled by INS [PMID 28628672].
RIOK2 is affected by 2-methylcholine [PMID 21179406]; 3-isobutyl-1-methyl-7H-xanthine [PMID 28628672]; FR900359 [PMID 37730182]; N(alpha)-methyl-L-tryptophan [PMID 31054353]; Resveratrol [PMID 23557933]; benzo[a]pyrene [PMID 27901495]; bisphenol F [PMID 28628672]; caffeine [PMID 35688186]; copper(II) sulfate [PMID 19549813]; cyclosporin A [PMID 20106945]; dexamethasone [PMID 28628672]; dicrotophos [PMID 28302478]; formaldehyde [PMID 27664576]; hydroquinone [PMID 31256213]; indometacin [PMID 28628672]; methylmercury chloride [PMID 28001369]; methylparaben [PMID 31745603]; paracetamol [PMID 21420995]; ribonucleotide; temozolomide [PMID 31758290]; valproic acid [PMID 29154799].